# WD repeat L(2)GL
Organism: Homo sapiens
Source: UniProt family, family

Members (4):
1. LLGL1, LLGL2, STXBP5, STXBP5L